Glucose transporter member 4 (Solute carrier family 2, facilitated glucose transporter member 4, SLC2A4, UniProt P14672)

Organism: Homo sapiens

Function
Insulin-regulated facilitative glucose transporter.